AlgR regulon
Pseudomonas aeruginosa PAO1, CollecTF

Regulator gene: P26275, alginate biosynthesis regulatory protein AlgR

Activated targets (8):
Operon PA4550 to PA4556
  - fimU (PA4550), type 4 fimbrial biogenesis protein FimU: site CCGTTTGGC at NC_002516.2:5098168-5098176, Consensus search, DNAse footprinting, EMSA, qRT-PCR [RNA], PMID 18178737; site CCCTCGGGC at NC_002516.2:5098127-5098135, Consensus search, DNAse footprinting, EMSA, qRT-PCR [RNA], PMID 18178737
  - pilV (PA4551), type 4 fimbrial biogenesis protein PilV
  - pilW (PA4552), type 4 fimbrial biogenesis protein PilW
  - pilX (PA4553), type 4 fimbrial biogenesis protein PilX
  - pilY1 (PA4554), type 4 fimbrial biogenesis protein PilY1: site CCGTCGGTC at NC_002516.2:5101630-5101638, Ad-hoc quantitative phenotype observation, DNA-array expression analysis, Multiple sequence alignment (MSA), PMID 15317771
  - pilY2 (PA4555), type 4 fimbrial biogenesis protein PilY2
  - pilE (PA4556), type 4 fimbrial biogenesis protein PilE
Operon PA4554 to PA4555
  - fimT (PA4549), type 4 fimbrial biogenesis protein FimT: site CCGTTGGCC at NC_002516.2:5097186-5097194, Ad-hoc quantitative phenotype observation, DNA-array expression analysis, Multiple sequence alignment (MSA), PMID 15317771; site CCGTTTGGC at NC_002516.2:5098168-5098176, Ad-hoc quantitative phenotype observation, DNA-array expression analysis, Multiple sequence alignment (MSA), PMID 15317771

Repressed targets (10):
- rhlA (PA3479), rhamnosyltransferase subunit A: site TCGAGCCGTTCGTCGAGCGC at NC_002516.2:3893924-3893943, Beta-gal reporter assay, DNA-array expression analysis, EMSA, Site directed mutagenesis, PMID 17766417
- rhlI (PA3476), acyl-homoserine-lactone synthase: site GCCTGCCGTTCATCCTCCTT at NC_002516.2:3889859-3889878, Beta-gal reporter assay, Consensus search, EMSA, Site directed mutagenesis, PMID 17766417
- ibpA (PA3126), heat-shock protein IbpA: site CCGTTCGTC at NC_002516.2:3509276-3509284, DNA-array expression analysis, Multiple sequence alignment (MSA), PMID 15317771
- lon (PA1803), Lon protease: site CCGTTGTTC at NC_002516.2:1956296-1956304, DNA-array expression analysis, Multiple sequence alignment (MSA), PMID 15317771
- hslV (PA5053), ATP-dependent protease peptidase subunit: site CCGTGCGTC at NC_002516.2:5692481-5692489, DNA-array expression analysis, Multiple sequence alignment (MSA), PMID 15317771
Operon PA2193 to PA2195
  - hcnC (PA2195), hydrogen cyanide synthase subunit HcnC: site CCGTGGGCC at NC_002516.2:2414775-2414783, Ad-hoc quantitative phenotype observation, DNA-array expression analysis, Multiple sequence alignment (MSA), S1 nuclease protection, PMID 15317771
Operon PA1557 to PA1555
  - ccoN2 (PA1557), cbb3-type cytochrome C oxidase subunit I: site CCGGGCGTC at NC_002516.2:1696335-1696343, DNA-array expression analysis, Multiple sequence alignment (MSA), Primer Extension assay, PMID 15317771; site CCATGCTTC at NC_002516.2:1696384-1696392, DNA-array expression analysis, Multiple sequence alignment (MSA), Primer Extension assay, PMID 15317771
  - ccoO2 (PA1556), cbb3-type cytochrome C oxidase subunit II
  - ccoQ2 (PA1555.1), cytochrome C oxidase cbb3-type subunit CcoQ
  - ccoP2 (PA1555), cytochrome C oxidase cbb3-type subunit CcoP

Targets with both effects (2):
Operon PA2193 to PA2195
  - hcnA (PA2193), hydrogen cyanide synthase subunit HcnA: site CCGTCGTTC at NC_002516.2:2412136-2412144, Ad-hoc quantitative phenotype observation, DNA-array expression analysis, Multiple sequence alignment (MSA), S1 nuclease protection, PMID 15317771; site GAACGACGG at NC_002516.2:2412136-2412144, Ad-hoc quantitative phenotype observation, EMSA, S1 nuclease protection, PMID 15466037
  - hcnB (PA2194), hydrogen cyanide synthase subunit HcnB
